Trib1: innate immunity interactions
Curated in InnateDB. Organism: Mus musculus.

Trib1 interacts with Map2k1 (physical association). anti tag coimmunoprecipitation, epithelial cell, cervical cancer cell line, PMID 20610816